Target: UQCR10
Organism: Homo sapiens
Identifier: Q9UDW1
Protein name: Cytochrome b-c1 complex subunit 9

Regulation collected from pathway and interaction resources:
AR (Androgen receptor) regulates transcription of UQCR10 [HTRIdb; PMID 20610535]

Intercellular roles and location: intracellular, transmembrane